2CompLung_Air_0 (Physiome JSim model)

MODEL NUMBER: 0004 MODEL NAME: 2CompLung_Air SHORT DESCRIPTION: Airflow between atmosphere and lung modeled with 2 compartments representing the non-exchanging space (bronchus) and exchanging space (alveolus).
FIGURE:
Pmouth Rbronch Fbronch Pbronch Ralv Falv Palv \ \ \ -> + \ \ \ -> + \ .-----^^^^^-------------.------^^^^^------------. - <- | - <- | | | | | _____ _____ _____ _____ | \ | \ | Combronch | Comalv | Cbronch | Calv | Qbronch | Qalv | | ----- ----- --- --- . . Note that Fbronch, the flow between the mouth and non-exchanging space, is positive when the flow is into the non-exchanging space. Falv, the flow between the non-exhanging space and the alveoli is positive when the flow is out of the non-exchanging space and into the alveoli.
DETAILED DESCRIPTION: This model represents a simple 2-compartmental respiratory system, consisting of one bronchi compartment and one alveoli compartment. This model is driven by external pressure (Pventil)as with positive pressure ventilation. There is no exchange between the alveoli and blood. The fluid (air) is assumed incompressible.
AMOUNT OF MATERIAL IN Vbronch: If Fbronch is positive, the material added is Fbronch*Cair. Note that Fbronch*Cair is positive when Fbronch is positive. If Fbronch is negative, the material subtracted is Fbronch*Cbronch. Note that Fbronch*Cbronch is negative when Fbronch is negative.
If Falv is positive, the material being subtracted is -Falv*Cbronch. If Falv is negative, the material being added is -Falv*Calv.
AMOUNT OF MATERIAL IN Valv: If Falv is positive, the material being added is Falv*Cbronch. If Falv is negative, the material being subtracted is Falv*Calv.
VERIFICATION: The verification test consists in modifying the parameters so that Vbronch is very small, and the solution for Calv corresponds to a solution from the model Lung_RC_Air which has been imported as a data file. See Notes for Figure 4 for complete details.
SHORTCOMINGS/GENERAL COMMENTS: - Specific inadequacies or next level steps
KEY WORDS: lung, non-linear, compliance, resistance, RC circuit, mechanics, airflow, trachea, tidal volume, positive pressure, ventilation
REFERENCES: Lutchen, K. R., F. P. Primiano, and G. M. Saidel. A nonlinear model combining pulmonary mechanics and gas concentration dynamics. IEEE Trans. Biomed. Eng. 29: 629-641, 1982.
Lutchen KR, Saidel GM, Estimation of mechanical parameters in multicompartment models applied to normal and obstructed lungs during tidal breathing, IEEE Trans. Biomed. Eng., vol. BME-33, no. 9, pp. 878-887, Sept. 1986.
M.G. Levitzky, Lange Physiology Series: Pulmonary Physiology, 6th edition. McGraw Hill, 2003.
REVISION HISTORY: Original Author : JBB Date: ? Revised by : Feng Gao Date: 06/23/2008 Revision: 1) Changed parameters and name 2) Formated using standard template 3) Added and formated the plots Revised by : Gary Raymond Date: 10/22/2008 Revised to align this model with the the previous models in the Lung Tutorial. Revised by BEJ:2013jul01: Update copyright and comment format. Revised by GMR:2013jun11: Slight Changes restoring model.


Rules and equations
- d(Qalv)/dt = Falv * {Cbronch if Falv > 0; otherwise Calv}
- d(Qbronch)/dt = Fbronch * {Cair if Fbronch > 0; otherwise Cbronch} - Falv * {Cbronch if Falv > 0; otherwise Calv}
- Palv = ((PVT - PFRC) * (Valv - VFRC) / VT + PFRC) * (2 - (1 - exp(a1 * (Valv - VRV) * (-1))) * 0.5 - (1 - exp(a2 * (VTLC - Valv) * (-1))) * 0.5) + Pref
- Pbronch = {(Vbronch - Vbronch0) / Combronch if Vbronch > Vbronch0; otherwise (1 - (Vbronch0 / Vbronch)^beta) * Vbronch0 / (beta * Combronch)}
- Pmouth = Pscalar * Pventil
- d(Valv)/dt = Falv
- d(Vbronch)/dt = Fbronch - Falv
- Falv = (Pbronch - Palv) / Ralv
- Fbronch = (Pmouth - Pbronch) / Rbronch
- Calv = Qalv / Valv
- Cbronch = Qbronch / Vbronch

Parameters
Vbronch ml; Rbronch = 0.002 mmHg*sec/ml; VT = 500 ml; VTLC = 6000 ml; Cbronch0 = 0 mmol/ml; Comalv ml/mmHg; PFRC = 0 mmHg; Combronch = 1 ml/mmHg; VRV = 1500 ml; Qalv mmol; Valv ml; Pref = 0 mmHg
beta = 1; Vbronch0 = 150 ml; VFRC = 3000 ml; Pventil mmHg; PVT = 10 mmHg; Cair mmol/ml; a2 = 0.0005 ml^-1; a1 = 0.008 ml^-1; Pscalar = 10; Ralv = 0.01 mmHg*sec/ml; Calv0 = 0 mmol/ml; Qbronch mmol

Initial assignments
- Qbronch = Cbronch0 * Vbronch
- Valv = VFRC
- Vbronch = Vbronch0
- Qalv = Calv0 * VFRC